# Glycopyrrolate (USP)
KEGG drug D00540
Also called: Glycopyrronium bromide (JAN/INN); Cuvposa (TN); Robinul (TN); Seebri breezhaler (TN)

Properties
* Formula: C19H28NO3. Br
* Exact mass: 397.1253
* Mol weight: 398.33

Efficacy
* Anti-ulcerative, Bronchodilator, Muscarinic acetylcholine receptor antagonist

Diseases
* Peptic ulcer
* Chronic obstructive pulmonary disease

Targets
* CHRM3

Pathways of the targets
* Calcium signaling pathway (hsa04020)
* Neuroactive ligand-receptor interaction (hsa04080)
* Cholinergic synapse (hsa04725)
* Gastric acid secretion (hsa04971)

Class
* Neuropsychiatric agent
* DG01491  Muscarinic cholinergic receptor antagonist

Products
* GLYCATE (Intra-Sana Laboratories), GLYCOPYRROLATE (Accord Healthcare), GLYCOPYRROLATE (Alembic Labs LLC), GLYCOPYRROLATE (Alembic Pharmaceuticals), GLYCOPYRROLATE (American Health Packaging), GLYCOPYRROLATE (American Regent), GLYCOPYRROLATE (Amneal Pharmaceuticals LLC), GLYCOPYRROLATE (Amneal Pharmaceuticals LLC), GLYCOPYRROLATE (Athenex Pharmaceutical Division), GLYCOPYRROLATE (AuroMedics Pharma LLC), GLYCOPYRROLATE (Aurobindo Pharma Limited), GLYCOPYRROLATE (Aurolife Pharma LLC), GLYCOPYRROLATE (AvPAK), GLYCOPYRROLATE (BE Pharmaceuticals), GLYCOPYRROLATE (Bryant Ranch Prepack), GLYCOPYRROLATE (Bryant Ranch Prepack), GLYCOPYRROLATE (Bryant Ranch Prepack), GLYCOPYRROLATE (Bryant Ranch Prepack), GLYCOPYRROLATE (Bryant Ranch Prepack), GLYCOPYRROLATE (Bryant Ranch Prepack), GLYCOPYRROLATE (Bryant Ranch Prepack), GLYCOPYRROLATE (Bryant Ranch Prepack), GLYCOPYRROLATE (Bryant Ranch Prepack), GLYCOPYRROLATE (Bryant Ranch Prepack), GLYCOPYRROLATE (Bryant Ranch Prepack), GLYCOPYRROLATE (Bryant Ranch Prepack), GLYCOPYRROLATE (Bryant Ranch Prepack), GLYCOPYRROLATE (Bryant Ranch Prepack), GLYCOPYRROLATE (Bryant Ranch Prepack), GLYCOPYRROLATE (Camber Pharmaceuticals), GLYCOPYRROLATE (Caplin Steriles Limited), GLYCOPYRROLATE (Cardinal Health 107), GLYCOPYRROLATE (Cardinal Health 107), GLYCOPYRROLATE (Chartwell RX), GLYCOPYRROLATE (Chartwell RX), GLYCOPYRROLATE (Civica), GLYCOPYRROLATE (Civica), GLYCOPYRROLATE (Dr. Reddy's Laboratories Limited), GLYCOPYRROLATE (Endo USA), GLYCOPYRROLATE (Endo USA), GLYCOPYRROLATE (FH2 Pharma LLC), GLYCOPYRROLATE (Florida Pharmaceutical Products), GLYCOPYRROLATE (Fresenius Kabi USA), GLYCOPYRROLATE (Fresenius Kabi USA), GLYCOPYRROLATE (Fresenius Kabi USA), GLYCOPYRROLATE (Fresenius Kabi USA), GLYCOPYRROLATE (Gland Pharma Limited), GLYCOPYRROLATE (Golden State Medical Supply), GLYCOPYRROLATE (HF Acquisition Co LLC), GLYCOPYRROLATE (HF Acquisition Co LLC), GLYCOPYRROLATE (HF Acquisition Co LLC), GLYCOPYRROLATE (HF Acquisition Co LLC), GLYCOPYRROLATE (HF Acquisition Co LLC), GLYCOPYRROLATE (Henry Schein), GLYCOPYRROLATE (Henry Schein), GLYCOPYRROLATE (Henry Schein), GLYCOPYRROLATE (Henry Schein), GLYCOPYRROLATE (Henry Schein), GLYCOPYRROLATE (Henry Schein), GLYCOPYRROLATE (Henry Schein), GLYCOPYRROLATE (Heritage Pharmaceuticals Inc. d/b/a Avet Pharmaceuticals), GLYCOPYRROLATE (Hikma Pharmaceuticals USA), GLYCOPYRROLATE (Hikma Pharmaceuticals USA), GLYCOPYRROLATE (Jvet Pharmaceuticals LLC), GLYCOPYRROLATE (LGM PHARMA SOLUTIONS), GLYCOPYRROLATE (Leading Pharma), GLYCOPYRROLATE (Lifestar Pharma LLC), GLYCOPYRROLATE (Major Pharmaceuticals), GLYCOPYRROLATE (Medical Purchasing Solutions), GLYCOPYRROLATE (Medical Purchasing Solutions), GLYCOPYRROLATE (Medical Purchasing Solutions), GLYCOPYRROLATE (Medical Purchasing Solutions), GLYCOPYRROLATE (Medical Purchasing Solutions), GLYCOPYRROLATE (Medical Purchasing Solutions), GLYCOPYRROLATE (Medical Purchasing Solutions), GLYCOPYRROLATE (Medical Purchasing Solutions), GLYCOPYRROLATE (Medical Purchasing Solutions), GLYCOPYRROLATE (Medical Purchasing Solutions), GLYCOPYRROLATE (Medical Purchasing Solutions), GLYCOPYRROLATE (Medical Purchasing Solutions), GLYCOPYRROLATE (Medical Purchasing Solutions), GLYCOPYRROLATE (Medical Purchasing Solutions), GLYCOPYRROLATE (Medical Purchasing Solutions), GLYCOPYRROLATE (Medical Purchasing Solutions), GLYCOPYRROLATE (Medical Purchasing Solutions), GLYCOPYRROLATE (Meitheal Pharmaceuticals), GLYCOPYRROLATE (Meitheal Pharmaceuticals), GLYCOPYRROLATE (NCS HealthCare of KY), GLYCOPYRROLATE (Nivagen Pharmaceuticals), GLYCOPYRROLATE (NorthStar RxLLC), GLYCOPYRROLATE (Novadoz Pharmaceuticals LLC), GLYCOPYRROLATE (Piramal Critical Care), GLYCOPYRROLATE (Precision Dose), GLYCOPYRROLATE (ProPharma Distribution), GLYCOPYRROLATE (ProPharma Distribution), GLYCOPYRROLATE (ProPharma Distribution), GLYCOPYRROLATE (ProPharma Distribution), GLYCOPYRROLATE (QUAGEN PHARMACEUTICALS LLC), GLYCOPYRROLATE (Quinn Pharmaceuticals), GLYCOPYRROLATE (REMEDYREPACK), GLYCOPYRROLATE (Rising Pharma Holdings), GLYCOPYRROLATE (Sagent Pharmaceuticals), GLYCOPYRROLATE (Sandoz), GLYCOPYRROLATE (Saptalis Pharmaceuticals), GLYCOPYRROLATE (Solco Healthcare US), GLYCOPYRROLATE (Solco Healthcare US), GLYCOPYRROLATE (Somerset Therapeutics), GLYCOPYRROLATE (Somerset Therapeutics), GLYCOPYRROLATE (Xiromed LLC), GLYCOPYRROLATE (Xiromed), GLYCOPYRROLATE 1ML (XIROMED LLC), GLYCOPYRROLATE ORAL SOLUTION (AJENAT PHARMACEUTICALS LLC), GLYCOPYRROLATE ORAL SOLUTION (Granules Pharmaceuticals), GLYCOPYRROLATE ORAL SOLUTION (Suven Pharmaceuticals Limited), GLYCOPYRROLATE ORAL SOLUTION (Taro Pharmaceuticals U.S.A.)

Classification
* Anatomical Therapeutic Chemical (ATC) classification > A ALIMENTARY TRACT AND METABOLISM > A03 DRUGS FOR FUNCTIONAL GASTROINTESTINAL DISORDERS > A03A DRUGS FOR FUNCTIONAL GASTROINTESTINAL DISORDERS > A03AB Synthetic anticholinergics, quaternary ammonium compounds > A03AB02 Glycopyrronium bromide
* Anatomical Therapeutic Chemical (ATC) classification > D DERMATOLOGICALS > D11 OTHER DERMATOLOGICAL PREPARATIONS > D11A OTHER DERMATOLOGICAL PREPARATIONS > D11AA Antihidrotics > D11AA01 Glycopyrronium
* Anatomical Therapeutic Chemical (ATC) classification > R RESPIRATORY SYSTEM > R03 DRUGS FOR OBSTRUCTIVE AIRWAY DISEASES > R03B OTHER DRUGS FOR OBSTRUCTIVE AIRWAY DISEASES, INHALANTS > R03BB Anticholinergics > R03BB06 Glycopyrronium bromide
* USP drug classification > Gastrointestinal Agents > Antispasmodics, Gastrointestinal > Glycopyrrolate
* USP drug classification > Respiratory Tract/Pulmonary Agents > Bronchodilators, Anticholinergic > Glycopyrrolate
* Therapeutic category of drugs in Japan > 2  Agents affecting individual organs > 22  Respiratory organ agents > 225  Bronchodilators > 2259  Others
* Drug groups > Neuropsychiatric agent > DG01491  Muscarinic cholinergic receptor antagonist > DG02467  Glycopyrronium
* Target-based classification of drugs > G Protein-coupled receptors > Rhodopsin family > Acetylcholine (muscarinic) > CHRM3
* New drug approvals in Europe [br08329.html] > European public assessment reports (EPAR) authorised medicine
* New drug approvals in Japan [br08318.html] > Drugs with new active ingredients

Comment
* Quaternary ammonium compound
* Therapeutic category: 2259
* ATC code: A03AB02 D11AA01 R03BB06
* Chemical structure group: DG02467
* Product (DG02467): D00540<JP/US> D10939<JP/US>
* Product (mixture): D10505<JP> D11036<JP/US> D11584<JP/US> D11861<JP>

Cross-references
* CAS: 596-51-0
* PubChem: 7847606
* ChEBI: 5494
* LigandBox: D00540
* NIKKAJI: J243.999I
